Equation: (2R)-2-hydroxy-3-(4-hydroxyphenyl)propanoate + NAD(+) = 3-(4-hydroxyphenyl)pyruvate + NADH + H(+)
Participants:
- (2R)-2-hydroxy-3-(4-hydroxyphenyl)propanoate [(R)-3-(4-hydroxyphenyl)lactate]: CHEBI:10980; formula C9H9O4, charge -1; SMILES O=C([O-])[C@H](O)Cc1ccc(O)cc1
- NAD(+) [NAD(1−)]: CHEBI:57540; formula C21H26N7O14P2, charge -1; SMILES NC(=O)c1ccc[n+]([C@@H]2O[C@H](COP(=O)([O-])OP(=O)([O-])OC[C@H]3O[C@@H](n4cnc5c(N)ncnc54)[C@H](O)[C@@H]3O)[C@@H](O)[C@H]2O)c1
- 3-(4-hydroxyphenyl)pyruvate: CHEBI:36242; formula C9H7O4, charge -1; SMILES O=C([O-])C(=O)Cc1ccc(O)cc1
- NADH [NADH(2−)]: CHEBI:57945; formula C21H27N7O14P2, charge -2; SMILES NC(=O)C1=CN([C@@H]2O[C@H](COP(=O)([O-])OP(=O)([O-])OC[C@H]3O[C@@H](n4cnc5c(N)ncnc54)[C@H](O)[C@@H]3O)[C@@H](O)[C@H]2O)C=CC1
- H(+) [hydron]: CHEBI:15378; formula H, charge 1; SMILES [H+]
Reaction SMILES (left to right): O=C([O-])[C@H](O)CC1=CC=C(O)C=C1.NC(=O)C1=CC=C[N+]([C@@H]2O[C@H](COP(=O)([O-])OP(=O)([O-])OC[C@H]3O[C@@H](N4C=NC5=C4N=CN=C5N)[C@H](O)[C@@H]3O)[C@@H](O)[C@H]2O)=C1>>O=C([O-])C(=O)CC1=CC=C(O)C=C1.NC(=O)C1=CN([C@@H]2O[C@H](COP(=O)([O-])OP(=O)([O-])OC[C@H]3O[C@@H](N4C=NC5=C4N=CN=C5N)[C@H](O)[C@@H]3O)[C@@H](O)[C@H]2O)C=CC1.[H+]
Status: approved, chemically balanced.
Specific form of: a (2R)-2-hydroxycarboxylate + NAD(+) = a 2-oxocarboxylate + NADH + H(+) (RHEA:35643)

Enzymes curated in Swiss-Prot (11 proteins, 11 organisms):
- Clostridium sporogenes (strain ATCC 15579): fldH (J7SHB8; physiological direction right-to-left; experimental; PMID:29168502, PMID:4384683)
- Coleus scutellarioides (Coleus) (Plectranthus scutellarioides): HPPR (Q65CJ7; experimental; PMID:15284489)
- Escherichia coli (strain K12): hcxB (P30178; experimental; PMID:27941785)
- Homo sapiens (Human): MDH1 (P40925; physiological direction right-to-left; experimental; PMID:2449162, PMID:3052244)
- Bos taurus (Bovine): MDH1 (Q3T145; physiological direction right-to-left; by similarity)
- Clostridium sporogenes (strain ATCC 7955 / DSM 767 / NBRC 16411 / NCIMB 8053 / NCTC 8594 / PA 3679): fldH (G9EZR6; physiological direction right-to-left; by similarity)
- Escherichia coli O157:H7: hcxB (P58409; by similarity)
- Felis catus (Cat) (Felis silvestris catus): MDH1 (Q7YRU4; physiological direction right-to-left; by similarity)
- Mus musculus (Mouse): Mdh1 (P14152; physiological direction right-to-left; by similarity)
- Rattus norvegicus (Rat): Mdh1 (O88989; physiological direction right-to-left; by similarity)
- Sus scrofa (Pig): MDH1 (P11708; physiological direction right-to-left; by similarity)

Literature: PMID:15284489, PMID:29329649, PMID:27941785, PMID:2449162, PMID:25918800

Enzyme classification: EC 1.1.1.110, aromatic 2-oxoacid reductase; EC 1.1.1.237, hydroxyphenylpyruvate reductase
Gene Ontology function: GO:0047995 (2R)-hydroxyphenylpyruvate reductase [NAD(P)H] activity
Cross-references: MetaCyc 1.1.1.222-RXN; MetaCyc HYDROXYPHENYLPYRUVATE-REDUCTASE-RXN; Reactome R-HSA-9971565.1; KEGG R03337
Comment: Published in: Bode, R., Lippoldt, A. and Birnbaum, D. Purification and properties of D-aromatic lactate dehydrogenase an enzyme involved in the catabolism of the aromatic amino acids of Candida maltosa. Biochem. Physiol. Pflanzen 181 (1986) 189–198.
Rhea entry RHEA:10780.
